Pathway figure: H2A.X Phosphorylation in Oxidative Stress and Risk Assessment in Plasma Medicine
Paper: H2A.X Phosphorylation in Oxidative Stress and Risk Assessment in Plasma Medicine. Clarissa S. Schütz, et al. Oxid Med Cell Longev. 2021;2021:2060986. PMC8687853, F5
Automatic matches of the figure's words to Homo sapiens gene names (unchecked): BCL2, BAX, BAD, BID, SSB, ATRIP, 107966124, CAD, PPIC
Automatic matches of the figure's words to Mus musculus gene names (unchecked): Bcl2, oh, Bax, Bad, Bid, Ssb, Atrip, 107966128, Cad, Ppic

Caption: Synopsis of the current understanding of the molecular mechanisms of cold physical plasma effects and the γH2A.X induction in the DDR. A plasma jet generates ROS/RNS in the liquid phase around the cell ①. Aquaporins facilitate the limited ROS/RNS passage across the cell membrane ②. Plasma increases the cytosolic ROS concentration and exposes the cell to oxidative stress, which the intracellular antioxidant system senses ③. By activating mitogen-activated protein kinases (MAPK) and increasing the tumor suppressor protein p53, ROS lead to increased expression of the proapoptotic Bax and cold plasma-induced changes in the mitochondrial membrane potential ∆Ψm initiating the intrinsic apoptosis pathway ④. Plasma-generated ROS also trigger ER stress, which forces mitochondrial disintegration and increased calcium ⑤. In contrast to plasma, UVB light generates ROS intra- and extracellularly. The direct target of UV and ionizing radiation is DNA. While UVB rays induce single-strand breaks (SSBs) ⑥, IR leads to double-strand breaks (DSBs) ⑦. The DNA damage response elements are PI3 kinases; ATR is associated with SSBs, ATM, and DNA-PKcs are associated with DSBs. All three kinases induce the phosphorylation of the nuclear H2A.X to γH2A.X ⑧. In the current understanding, the plasma-induced DDR, including the activation of PI3 kinases and H2A.X, is not a direct plasma effect on the DNA but rather a consequence of plasma-induced redox signaling and apoptosis ⑨.
